Ketoprofen Action Pathway
Source: PathBank, through Pathway Commons. Organism: Homo sapiens.
Genes (29): AKR1C3, ALOX12, ALOX12B, ALOX15, ALOX15B, ALOX5, CBR1, CYP2B6, CYP2C8, CYP2E1, CYP2J2, CYP2U1, CYP4A11, CYP4F2, CYP4F3, CYP4F8, EPHX2, GGT1, GPX1, LTA4H, LTC4S, PLA2G4B, PRXL2B, PTGDS, PTGES, PTGIS, PTGS1, PTGS2, TBXAS1
Small molecules (65): (5Z,11Z,14Z)-8,9-dihydroxyicosatrienoic acid; (5Z,8Z,11Z)-14,15-dihydroxyicosatrienoic acid; (5Z,8Z,14Z)-11,12-dihydroxyicosatrienoic acid; 1-myristoyl-sn-glycero-3-phosphocholine; 11,12,15-THETA; 11,12-EET; 11,14,15-trihydroxy-(5Z,8Z,12E)-icosatrienoic acid; 11-dehydro-thromboxane B2; 11-epi-prostaglandin F2alpha; 11H-14,15-EETA; 12(R)-HETE; 12(R)-HPETE; 12(S)-HETE; 12(S)-HPETE; 12-dehydro-leukotriene B4; 12-oxo-ETE; 13,14-dihydro-Delta(12)-prostaglandin J2; 14,15-EET; 15(S)-HETE; 15(S)-HPETE; 15-deoxy-Delta(12,14)-prostaglandin J2; 15H-11,12-EETA; 16(R)-HETE; 19(S)-HETE; 2,3-dinor-8-epi-prostaglandin F1alpha; 2,3-dinor-8-epi-prostaglandin F2alpha; 20-HETE; 20-hydroxy-20-oxoleukotriene B4; 20-hydroxy-leukotriene B4; 5(S)-HETE; 5,6-DHET; 5,6-EET; 5,6-Ep-15S-HETE; 5-HPETE; 5-oxo-ETE; 6-oxoprostaglandin E1; 6-oxoprostaglandin F1alpha; 8(S)-HETE; 8(S)-HPETE; 8,9-EET; 8beta-prostane; L-glutamic acid; Lecithin; PC(14:0/20:4(5Z,8Z,11Z,14Z)); arachidonic acid; dioxygen; glutathione; glutathione disulfide; leukotriene A4; leukotriene B4; leukotriene C4; leukotriene D4; prostaglandin A2; prostaglandin B2; prostaglandin C2; prostaglandin D2; prostaglandin E2; prostaglandin F2alpha; prostaglandin G2; prostaglandin H2; prostaglandin I2; prostaglandin J2; thromboxane A2; thromboxane B2; water
The pairs below are inferred automatically from reactions and complexes. Any citations are for those, not for the pair itself.

Binary relations derived from the pathway's reactions:
- ALOX15 catalyses a step that precedes the step catalysed by GPX1 [PMID 1662607, 2217179, 2318885, 2377602, 2501828, 6816802 and 6 more].
- ALOX5 catalyses a step that precedes the step catalysed by GPX1 [PMID 3006030, 3118366, 3164719, 6816802, 8428933, 10549853 and 3 more]; LTA4H [PMID 1897988, 2995393, 3006030, 3118366, 3164719, 6322165 and 13 more].
- PLA2G4B catalyses a step that precedes the step catalysed by ALOX12, ALOX15, ALOX15B, ALOX5.
- PTGDS catalyses a step that precedes the step catalysed by AKR1C3 [PMID 8093029].
- PTGS1 catalyses a step that precedes the step catalysed by PTGES [PMID 1907252, 10922363, 11847219, 14511332]; PTGIS [PMID 1380156, 1907252, 2120373, 2491846, 4514999, 7947975 and 4 more]; PTGS2 [PMID 1380156, 4514999, 4521806, 4776443, 7947975, 9139685 and 9 more]; TBXAS1 [PMID 945611, 1380156, 1907252, 4514999, 7925341, 7947975 and 4 more].
- PTGS2 catalyses a step that precedes the step catalysed by PTGES [PMID 1907252, 10922363, 11847219, 14511332, 16373578]; PTGIS [PMID 1380156, 1907252, 2120373, 2491846, 4514999, 7947975 and 5 more]; PTGS1 [PMID 1380156, 4514999, 4521806, 4776443, 7947975, 9139685]; TBXAS1 [PMID 945611, 1380156, 4514999, 7925341, 7947975, 9139685 and 4 more].
- 5-HPETE is consumed under control of ALOX5, GPX1.
- Each of Lecithin, PC(14:0/20:4(5Z,8Z,11Z,14Z)), 1-myristoyl-sn-glycero-3-phosphocholine is consumed under control of PLA2G4B.
- 11,12-EET is consumed under control of EPHX2.
- dioxygen is consumed under control of CYP2U1, CYP4A11, CYP4F8.
- prostaglandin E2 is consumed under control of CBR1 [PMID 7005231, 18493841].
- prostaglandin H2 is consumed under control of PRXL2B [PMID 18006499, 20950588]; PTGDS [PMID 20667974]; PTGES [PMID 10922363, 12835322, 18682561]; PTGIS [PMID 15115769, 17641676]; TBXAS1 [PMID 7925341, 11297515, 11465543, 18264100].
- prostaglandin D2 is consumed under control of AKR1C3 [PMID 3862115, 15047184, 19010312, 19997560, 20036328].
- 15(S)-HPETE is consumed under control of CYP2C8; GPX1 [PMID 2501828].
- leukotriene B4 is consumed under control of CYP4F2 [PMID 9539102, 9799565].
- leukotriene A4 is consumed under control of LTA4H [PMID 2995393, 6490615]; LTC4S [PMID 7937884, 8052639].
- arachidonic acid is consumed under control of ALOX12B [PMID 30258081]; ALOX12 [PMID 17027136]; ALOX15B, CYP2E1, CYP2J2, CYP2U1, CYP4F8, PLA2G4B; ALOX15 [PMID 8305483, 23872364]; ALOX5 [PMID 18295198, 18951527, 30258081]; CYP2B6, CYP2C8 [PMID 12675279]; CYP4A11, CYP4F3 [PMID 30259074]; PTGS1 [PMID 9266823, 10718109, 12538810, 12545150, 16141368, 20933508]; PTGS2 [PMID 8621535, 9266823, 10718109, 12538810, 18297109, 21857970 and 1 more].
- glutathione is consumed under control of GPX1 [PMID 10833429, 10919671, 12398934, 12829378, 23152058, 25047527]; LTC4S.
- leukotriene C4 is consumed under control of GGT1 [PMID 6122208, 21447318].
- prostaglandin G2 is consumed under control of PTGS1, PTGS2 [PMID 1380156, 4514999, 7947975, 9139685].
- Each of 11H-14,15-EETA, 15H-11,12-EETA is consumed under control of CYP2C8.
- Each of 14,15-EET, 5,6-EET, 8,9-EET is consumed under control of EPHX2 [PMID 12468260, 15096040].
- 5-HPETE is used to produce 5(S)-HETE, glutathione disulfide, leukotriene A4.
- Each of Lecithin, PC(14:0/20:4(5Z,8Z,11Z,14Z)) is used to produce 1-myristoyl-sn-glycero-3-phosphocholine, arachidonic acid.
- 11,12-EET is used to produce (5Z,8Z,14Z)-11,12-dihydroxyicosatrienoic acid.
- dioxygen is used to produce 20-HETE, water.
- prostaglandin E2 is used to produce prostaglandin F2alpha [PMID 7005231, 18493841]; prostaglandin A2 [PMID 2717650, 5903721].
- prostaglandin I2 is used to produce 6-oxoprostaglandin F1alpha [PMID 15115769].
- prostaglandin H2 is used to produce prostaglandin E2 [PMID 10922363, 12835322, 18682561]; prostaglandin I2 [PMID 15115769, 17641676]; prostaglandin F2alpha [PMID 10622721, 14979715, 16475787, 18006499, 20950588]; prostaglandin D2 [PMID 11672424, 12627223, 20667974]; thromboxane A2 [PMID 7925341, 11465543].
- prostaglandin D2 is used to produce prostaglandin J2 [PMID 11907120]; 11-epi-prostaglandin F2alpha [PMID 3862115, 15047184].
- 12(S)-HPETE is used to produce 12(S)-HETE [PMID 6816802, 8428933, 11115402]; 12-oxo-ETE.
- thromboxane A2 is used to produce thromboxane B2 [PMID 1059088, 11297515].
- 15(S)-HPETE is used to produce 15(S)-HETE [PMID 2501828]; 11H-14,15-EETA, 15H-11,12-EETA, 5,6-Ep-15S-HETE, glutathione disulfide.
- 20-hydroxy-leukotriene B4 is used to produce 20-hydroxy-20-oxoleukotriene B4.
- leukotriene B4 is used to produce 20-hydroxy-leukotriene B4 [PMID 9539102, 9799565]; 12-dehydro-leukotriene B4 [PMID 8394361, 8576264, 9461497].
- leukotriene A4 is used to produce leukotriene B4 [PMID 2995393, 6490615]; leukotriene C4 [PMID 7937884, 8052639].
- arachidonic acid is used to produce 11,12-EET, 12(R)-HPETE, 12(S)-HPETE, 14,15-EET, 15(S)-HPETE, 16(R)-HETE, 19(S)-HETE, 20-HETE, 5,6-EET, 5-HPETE, 8(S)-HPETE, 8,9-EET, 8beta-prostane, Lecithin, PC(14:0/20:4(5Z,8Z,11Z,14Z)), prostaglandin G2, water.
- glutathione is used to produce 15(S)-HETE, 5(S)-HETE, glutathione disulfide, leukotriene C4.
- leukotriene C4 is used to produce L-glutamic acid; leukotriene D4 [PMID 6122208, 21447318].
- prostaglandin J2 is used to produce 13,14-dihydro-Delta(12)-prostaglandin J2 [PMID 11907120].
- prostaglandin C2 is used to produce prostaglandin B2 [PMID 234423, 11301410].
- prostaglandin G2 is used to produce prostaglandin H2 [PMID 1380156, 4514999, 7947975, 9139685].
- prostaglandin A2 is used to produce prostaglandin C2 [PMID 234423, 11301410].
- 13,14-dihydro-Delta(12)-prostaglandin J2 is used to produce 15-deoxy-Delta(12,14)-prostaglandin J2 [PMID 11907120].
- 6-oxoprostaglandin F1alpha is used to produce 6-oxoprostaglandin E1.
- 5(S)-HETE is used to produce 5-oxo-ETE [PMID 1326548].
- thromboxane B2 is used to produce 11-dehydro-thromboxane B2 [PMID 3461463, 3823488, 8200461].
- 8beta-prostane is used to produce 2,3-dinor-8-epi-prostaglandin F1alpha, 2,3-dinor-8-epi-prostaglandin F2alpha.
- 11H-14,15-EETA is used to produce 11,14,15-trihydroxy-(5Z,8Z,12E)-icosatrienoic acid.
- 12(R)-HPETE is used to produce 12(R)-HETE [PMID 6816802, 8428933, 11115402].
- 14,15-EET is used to produce (5Z,8Z,11Z)-14,15-dihydroxyicosatrienoic acid [PMID 12468260, 15096040].
- 15H-11,12-EETA is used to produce 11,12,15-THETA.
- 5,6-EET is used to produce 5,6-DHET [PMID 12468260, 15096040].
- 8(S)-HPETE is used to produce 8(S)-HETE.
- 8,9-EET is used to produce (5Z,11Z,14Z)-8,9-dihydroxyicosatrienoic acid [PMID 12468260, 15096040].
- 5,6-Ep-15S-HETE is used to produce leukotriene A4.
- 1-myristoyl-sn-glycero-3-phosphocholine is used to produce Lecithin, PC(14:0/20:4(5Z,8Z,11Z,14Z)).
- AKR1C3 controls production of 11-epi-prostaglandin F2alpha [PMID 3862115, 15047184].
- ALOX12 controls production of 12(S)-HPETE [PMID 2217179, 2318885, 2377602, 8334154].
- ALOX12B controls production of 12(R)-HPETE [PMID 9618483].
- ALOX15 controls production of 15(S)-HPETE [PMID 1662607, 8334154, 11839751, 17662651, 18570379].
- ALOX15B controls production of 8(S)-HPETE.
- ALOX5 controls production of 5-HPETE; leukotriene A4 [PMID 3006030, 3118366, 3164719].
- CBR1 controls production of prostaglandin F2alpha [PMID 7005231, 18493841].
- CYP2B6 controls production of 11,12-EET [PMID 8651708]; 14,15-EET, 5,6-EET, 8,9-EET [PMID 8631948, 8651708, 8913342, 11451964].
- CYP2C8 controls production of 11,12,15-THETA, 11,14,15-trihydroxy-(5Z,8Z,12E)-icosatrienoic acid, 11H-14,15-EETA, 15H-11,12-EETA, 16(R)-HETE.
- Each of CYP2E1, CYP2J2 controls production of 19(S)-HETE.
- CYP2U1 controls production of 19(S)-HETE, water; 20-HETE [PMID 9618440, 12432928, 14660610, 15258110, 15611369].
- CYP4A11 controls production of water; 20-HETE [PMID 9618440, 12432928, 14660610, 15258110, 15611369, 30259074].
- CYP4F2 controls production of 20-hydroxy-leukotriene B4 [PMID 9539102, 9799565].
- CYP4F3 controls production of 20-HETE [PMID 30259074].
- CYP4F8 controls production of 20-HETE, water.
- EPHX2 controls production of (5Z,11Z,14Z)-8,9-dihydroxyicosatrienoic acid, (5Z,8Z,11Z)-14,15-dihydroxyicosatrienoic acid, (5Z,8Z,14Z)-11,12-dihydroxyicosatrienoic acid, 5,6-DHET [PMID 12468260, 15096040].
- GGT1 controls production of L-glutamic acid; leukotriene D4 [PMID 6122208, 21447318].
- GPX1 controls production of 15(S)-HETE [PMID 2501828]; glutathione disulfide; 5(S)-HETE [PMID 6816802, 8428933, 10549853, 11115402].
- LTA4H controls production of leukotriene B4 [PMID 2827578, 2995393, 6490615, 17371808, 20840853].
- LTC4S controls production of leukotriene C4 [PMID 7937884, 8052639, 10666225].
- PLA2G4B controls production of 1-myristoyl-sn-glycero-3-phosphocholine, Lecithin, PC(14:0/20:4(5Z,8Z,11Z,14Z)), arachidonic acid.
- PRXL2B controls production of prostaglandin F2alpha [PMID 18006499, 20950588].
- PTGDS controls production of prostaglandin D2 [PMID 20667974].
- PTGES controls production of prostaglandin E2 [PMID 10922363, 12835322, 17369862, 18682561, 19428335, 20042640].
- PTGIS controls production of prostaglandin I2 [PMID 15115769, 17641676].
- Each of PTGS1, PTGS2 controls production of prostaglandin H2 [PMID 1380156, 4514999, 7947975, 9139685]; prostaglandin G2 [PMID 4521806, 4776443].
- TBXAS1 controls production of thromboxane A2 [PMID 7925341, 11465543].
- Each of 5-HPETE, 15(S)-HPETE, leukotriene A4 reacts with glutathione.
- dioxygen reacts with arachidonic acid.
- arachidonic acid reacts with 1-myristoyl-sn-glycero-3-phosphocholine.